Pathway figure: Gut microbiota-derived metabolites regulating peripheral and central pain sensitization through neural, immune, and endocrine pathways
Paper: Oral and Gut Health, (Neuro) Inflammation, and Central Sensitization in Chronic Pain: A Narrative Review of Mechanisms, Treatment Opportunities, and Research Agenda. Ishtiaq Ahmed, et al. Int J Mol Sci. 2026 Jan;27(1). PMC12785749, F6
Text mining of the figure suggests these Homo sapiens genes: CRH, IRAK4, IRAK1, MYD88, TIRAP, FRK

Caption: Schematic overview of gut microbiota-derived metabolites regulating peripheral and central pain sensitization through neural, immune, and endocrine pathways. Created with BioRender.com. At the bottom of Figure 6, microbial fermentation produces microbial metabolites like SCFAs, BAs, and neurotransmitters (e.g., serotonin, GABA), while structural components of microbes provide PAMPs such as LPS and peptidoglycans. On the left (neural pathway), vagal and spinal pathways convey microbial signals, with epithelial mediators such as serotonin from enterochromaffin cells and acetylcholine from neuropods, together with cytokines, directly modulating dorsal root ganglion excitability via different receptors. Mast cell-derived histamine also activates vagal/spinal pathways, stimulating spinal microglia to release pro-inflammatory cytokines, thereby bridging peripheral inputs and central sensitization. In the center (immune pathway), LPS and other microbial products activate immune cells, inducing TNF-α, IL-1β, and IL-6 that amplify nociceptive signaling. Anti-inflammatory regulation occurs through SCFAs acting on GPR43/41/109A and inhibiting HDACs, as well as kynurenic acid acting on GPR35. On the right (endocrine pathway), chronic pain results in a dysfunctional HPA axis with hyper- or hypocortisolism. Acute cortisol exerts anti-inflammatory effects, whereas chronic dysregulation promotes gut permeability. This promotes LPS translocation and alters bile acid and polyamine metabolism, which act on immune cells to drive pro-inflammatory cytokine release. In parallel, tryptophan metabolism is shifted toward serotonin and melatonin pathways, linking endocrine signaling with immune responses, sleep regulation, and nociceptive sensitivity. At the top (central sensitization), pro-inflammatory cytokines disrupt the blood–brain barrier, activating microglia to release glutamate, ATP, and PGE2, enhancing NMDA receptor phosphorylation, reducing GABAergic tone, and sustaining neuroinflammation and nociceptive hypersensitivity
